# Primary cilium;Vesicles
Organism: Homo sapiens
Source: HPA subcellular, additional location

Members (7):
ACVR1B, ANO10, ARHGAP1, AXIN1, DAPK3, RILPL2, RSL1D1